# 9-O-Ac-GQ1b
KEGG glycan G00187
Also called: (Gal)2 (GalNAc)1 (Glc)1 (Neu5Ac)3 (Neu5Ac9Ac)1 (Cer)1

[Properties]
* Mass: 1896.7 (Cer)
* Composition: (Gal)2 (GalNAc)1 (Glc)1 (Neu5Ac)3 (Neu5Ac9Ac)1 (Cer)1

[Cross-references]
* CCSD
* GlyTouCan: G50739TK
* JCGGDB: JCGG-STR028738

[References]
* Igarashi M et al. Characteristics of gangliosides including O-acetylated species in growth cone membranes at several developmental stages in rat forebrain. Brain Res Dev Brain Res 78:17-24 (1994) PMID:8004770
* Kohla G et al. Gangliosides with O-acetylated sialic acids in tumors of neuroectodermal origin. Neurochem Res 27:583-92 (2002) PMID:12374193
